Organism: Homo sapiens
Source: CORUM
Cell line: HeLa cells; 293T cells
Purification: coimmunoprecipitation
Reference: PMID 15014502

Subunits (2):
- CDH1 (cadherin 1): Cadherin-1
- SKP2 (S-phase kinase associated protein 2): S-phase kinase-associated protein 2

Complex: CDH1-SKP2 complex
Functions: ubiquitin ligase complex; mitotic cell cycle; S phase
